Type: protein
Organism: Homo sapiens

Targets:
1. [this protein] is a component of CASTOR1-GATOR2 arginine binding complex (complex). PMID 26972053
2. [this protein] is a component of GATOR2 (complex). PMID 23723239

Regulator: MIOS
Identifier: Q9NXC5
Protein name: GATOR2 complex protein MIOS